Saccharomyces cerevisiae S288C: enzymatic reactions outside pathways, EC 4.1

Source: YeastCyc

Reactions:
- oxaloacetate + ITP <=> CO2 + phosphoenolpyruvate + IDP (EC 4.1.1.32; RXN-12481)
   enzyme: phosphoenolpyruvate carboxykinase, encoded by PCK1 (YKR097W)
- (R)-4-hydroxy-4-methyl-2-oxoglutarate <=> 2 pyruvate (EC 4.1.3.17; RXN-12074)
   enzyme: bifunctional 4-hydroxy-4-methyl-2-oxoglutarate aldolase/oxaloacetate decarboxylase, encoded by YER010C
- 7,8-dihydromonapterin => glycolaldehyde + 6-(hydroxymethyl)-7,8-dihydropterin (EC 4.1.2.25; RXN-10857)
   enzyme: FOLic acid synthesis, encoded by FOL1 (YNL256W)
- uroporphyrinogen-I + 4 H+ => coproporphyrinogen I + 4 CO2 (EC 4.1.1.37; RXN-10642)
   enzyme: uroporphyrinogen decarboxylase, encoded by HEM12 (YDR047W)
- oxaloacetate + H+ => pyruvate + CO2 (EC 4.1.1.112; OXALODECARB-RXN)
   enzyme: bifunctional 4-hydroxy-4-methyl-2-oxoglutarate aldolase/oxaloacetate decarboxylase, encoded by YER010C
- (2R,3S)-2-methylisocitrate <=> succinate + pyruvate (EC 4.1.3.30; METHYLISOCITRATE-LYASE-RXN)
   enzyme: IsoCitrate Lyase, encoded by ICL2 (YPR006C)
- L-allo-threonine <=> glycine + acetaldehyde (EC 4.1.2.48, 4.1.2.49; LTAA-RXN)
   enzyme: L-allo-threonine aldolase, encoded by GLY1 (YEL046C); cofactors: pyridoxal 5'-phosphate; evidence: experimental, PMID 9151955
- β-D-fructofuranose 1-phosphate <=> glycerone phosphate + D-glyceraldehyde (EC 4.1.2.13; RXN-8631)
   enzyme: aldolase, encoded by FBA1 (YKL060C)
- a dimer of non-adjacent 2'-deoxycytidine and thymidine in DNA + hν => a 2'-deoxycytidine in DNA + a thymidine in DNA (EC 4.1.99.3; DEOXYRIBODIPYRIMIDINE-PHOTOLYASE-RXN)
   enzyme: PHotoreactivation Repair deficient, encoded by PHR1 (YOR386W)
- trans-cinnamate + H+ => styrene + CO2 (EC 4.1.1.102; RXN-803)
   enzyme: trans cinamate decarboxylase, encoded by FDC1 (YDR539W); evidence: experimental, PMID 20471595
- 4-coumarate + H+ => 4-vinylphenol + CO2 (EC 4.1.1.102; RXN-802)
   enzyme: 4-coumarate decarboxylase, encoded by FDC1 (YDR539W); evidence: experimental, PMID 20471595
- H+ + ferulate => 4-vinylguaiacol + CO2 (EC 4.1.1.102; RXN-801)
   enzyme: ferulate decarboxylase, encoded by FDC1 (YDR539W); evidence: experimental, PMID 20471595
- 2-hydroxy-4-oxobutane-1,2,4-tricarboxylate <=> pyruvate + oxaloacetate (EC 4.1.3.17; RXN-2464)
   enzyme: bifunctional 4-hydroxy-4-methyl-2-oxoglutarate aldolase/oxaloacetate decarboxylase, encoded by YER010C
- 4-hydroxy-4-methyl-2-oxoglutarate <=> 2 pyruvate (EC 4.1.3.17; 4.1.3.17-RXN)
   enzyme: bifunctional 4-hydroxy-4-methyl-2-oxoglutarate aldolase/oxaloacetate decarboxylase, encoded by YER010C
- oxaloacetate + GTP <=> CO2 + phosphoenolpyruvate + GDP (EC 4.1.1.32; 4.1.1.32-RXN)
   enzyme: phosphoenolpyruvate carboxykinase, encoded by PCK1 (YKR097W)
- D-sedoheptulose 1-phosphate <=> glycerone phosphate + D-erythrose (EC 4.1.2.13; RXN-19916)
   enzyme: fructose-bisphosphate aldolase, encoded by FBA1 (YKL060C)
- a dimer of non-adjacent thymidine and 2'-deoxycytidine in DNA + hν => a 2'-deoxycytidine in DNA + a thymidine in DNA (EC 4.1.99.3; RXN-19248)
   enzyme: deoxyribodipyrimidine photo-lyase, encoded by PHR1 (YOR386W)
- a dimer of adjacent thymidine and 2'-deoxycytidine in DNA + hν => adjacent thymidine-2'-deoxycytidine in DNA (EC 4.1.99.3; RXN-19247)
   enzyme: deoxyribodipyrimidine photo-lyase, encoded by PHR1 (YOR386W)
- a dimer of adjacent 2'-deoxycytidine and thymidine in DNA + hν => adjacent 2'-deoxycytidine-thymidine in DNA (EC 4.1.99.3; RXN-19246)
   enzyme: deoxyribodipyrimidine photo-lyase, encoded by PHR1 (YOR386W)
- a dimer of adjacent thymidines in DNA + hν => two adjacent thymidines in DNA (EC 4.1.99.3; RXN-19245)
   enzyme: deoxyribodipyrimidine photo-lyase, encoded by PHR1 (YOR386W)
- a dimer of non-adjacent pyrimidine nucleosides in DNA + hν => 2 pyrimidine nucleoside in DNA (EC 4.1.99.3; RXN-19244)
   enzyme: deoxyribodipyrimidine photo-lyase, encoded by PHR1 (YOR386W)
- a dimer of adjacent pyrimidine nucleosides in DNA + hν => two adjacent pyrimidine nucleosides in DNA (EC 4.1.99.3; RXN-19243)
   enzyme: deoxyribodipyrimidine photo-lyase, encoded by PHR1 (YOR386W)
- a dimer of adjacent 2'-deoxycytidines in DNA + hν => two adjacent 2'-deoxycytidines in DNA (EC 4.1.99.3; RXN-19242)
   enzyme: deoxyribodipyrimidine photo-lyase, encoded by PHR1 (YOR386W)
- a dimer of non-adjacent 2'-deoxycytidines in DNA + hν => 2 2'-deoxycytidine in DNA (EC 4.1.99.3; RXN-19026)
   enzyme: deoxyribodipyrimidine photo-lyase, encoded by PHR1 (YOR386W)
- a cyclobutane dimer of non-adjacent thymidines in DNA + hν => 2 thymidine in DNA (EC 4.1.99.3; RXN-19025)
   enzyme: deoxyribodipyrimidine photo-lyase, encoded by PHR1 (YOR386W)
